S-adenosyl-L-methionine biosynthesis in Streptococcus mutans serotype c (strain ATCC 700610 / UA159)

Class: Amino-acid biosynthesis

Sub-pathway: S-adenosyl-L-methionine from L-methionine
Step 1 of 1: S-adenosylmethionine synthase, gene metK (SMU_1573), UniProt Q8DT23, EC 2.5.1.6
  L-methionine + ATP + H2O = S-adenosyl-L-methionine + phosphate + diphosphate [RHEA:21080]
  Cofactors: Mg(2+), K(+)
  Location: Cytoplasm
  Evidence for the pathway: by sequence model
